Kinetic measurements of one enzymatic reaction
Blastobacter sp.: maleimide hydrolase (EC 3.5.2.16).
  forward direction; rate law Michaelis-Menten; pH 7.5, 30 °C; Vmax 0.002667 mol s^-1 g^-1, concentration(2,4-Thiazolidinedione) 0 to 0.02 M, Km(2,4-Thiazolidinedione) 0.033 M, Vmax/Km(2,4-Thiazolidinedione) 0.07833 l g^-1 s^-1

Reaction: H2O + 2,4-Thiazolidinedione <-> (Carbamoylsulfanyl)acetic acid (SABIO-RK)